Organism: Homo sapiens
Category: Drug Action

Compounds and other labels in the diagram:
Orciprenaline

Pathway: Orciprenaline Drug Metabolism Action Pathway (PW144922)